Lpar1, lysophosphatidic acid receptor 1 (Rattus norvegicus)

Lipid-related gene in the LIPID MAPS Proteome Database (LMP012888). Gene ID 116744. UniProt P61794.

Synonyms: Edg2;
Alternate names: lysophosphatidic acid receptor 1; LPA-1; LPA receptor 1; lysophosphatidic acid receptor Edg-2; endothelial differentiation, lysophosphatidic acid G-protein-coupled receptor, 2;
Map Location: 5q24
Summary: G-protein coupled receptor for lysophosphatidic acid (LPA); may mediate LPA induced increase in intracellular calcium ion concentration [RGD, Feb 2006]
Function: Receptor for lysophosphatidic acid (LPA), a mediator of diverse cellular activities. Seems to be coupled to the G(i)/G(o), G(12)/G(13), and G(q) families of heteromeric G proteins. Stimulates phospholipase C (PLC) activity in a manner that is dependent on RALA activation (By similarity)
Similarity: Belongs to the G-protein coupled receptor 1 family
Subcellular Location: Cell surface . Cell membrane; Multi-pass membrane protein. Note=Prior to LPA treatment found predominantly at the cell surface but in the presence of LPA co- localizes with RALA in the endocytic vesicles
Subunit: Interacts with RALA and ADRBK1
KEGG pathways: Gap junction; Neuroactive ligand-receptor interaction; PI3K-Akt signaling pathway; Rap1 signaling pathway
Reactome pathways: Class A/1 (Rhodopsin-like receptors); G alpha (i) signalling events; G alpha (q) signalling events; Gastrin-CREB signalling pathway via PKC and MAPK; GPCR downstream signaling; GPCR ligand binding; Lysosphingolipid and LPA receptors; Signaling by GPCR; Signal Transduction
GO function: G-protein alpha-subunit binding (IMP); G-protein coupled receptor activity (TAS); lysophosphatidic acid receptor activity (IEA); phospholipid binding (IDA)
GO process: activation of MAPK activity (IEA); bleb assembly (IEA); cellular response to oxygen levels (IEP); G-protein coupled receptor signaling pathway (IMP); myelination (IEP); negative regulation of neuron projection development (IMP); neurogenesis (IEP); positive regulation of apoptotic process (IMP); positive regulation of cell death (IMP); positive regulation of cytosolic calcium ion concentration involved in phospholipase C-activating G-protein coupled signaling pathway (IDA); positive regulation of dendritic spine development (IDA); positive regulation of I-kappaB kinase/NF-kappaB signaling (IEA); positive regulation of Rho protein signal transduction (IEA); positive regulation of smooth muscle cell chemotaxis (IMP)
GO component: cell surface (ISS); cytoplasm (IDA); dendritic shaft (IDA); dendritic spine (IDA); endocytic vesicle (IEA); integral component of membrane (IEA); plasma membrane (IDA)
Domains: G protein-coupled receptor, rhodopsin-like; GPCR, rhodopsin-like, 7TM; Lysophosphatidic acid receptor; Lysophosphatidic acid receptor EDG-2